Reaction: H(+) + isopimara-7,15-dienal + NADPH = NADP(+) + abieta-7,13-dien-18-ol
Mass and charge balanced.
Compounds:
- H(+) (MNXM1; mnx:PROTON), H, charge 1, SMILES [H+]
- isopimara-7,15-dienal (MNXM734844; chebi:52485), C20H30O, charge 0, SMILES C=C[C@@]1(C)CC[C@H]2C(=CC[C@@H]3[C@]2(C)CCC[C@@]3(C)C=O)C1
- NADPH (MNXM738702; chebi:57783), C21H26N7O17P3, charge -4, SMILES NC(=O)C1=CN([C@@H]2O[C@H](COP(=O)([O-])OP(=O)([O-])OC[C@H]3O[C@@H](N4C=NC5=C4N=CN=C5N)[C@H](OP(=O)([O-])[O-])[C@@H]3O)[C@@H](O)[C@H]2O)C=CC1
- NADP(+) (MNXM5; chebi:58349), C21H25N7O17P3, charge -3, SMILES NC(=O)C1=CC=C[N+]([C@@H]2O[C@H](COP(=O)([O-])OP(=O)([O-])OC[C@H]3O[C@@H](N4C=NC5=C4N=CN=C5N)[C@H](OP(=O)([O-])[O-])[C@@H]3O)[C@@H](O)[C@H]2O)=C1
- abieta-7,13-dien-18-ol (MNXM731892; chebi:29510), C20H32O, charge 0, SMILES CC(C)C1=CC2=CC[C@H]3[C@](C)(CO)CCC[C@]3(C)[C@H]2CC1

The same reaction in each source database:
- ModelSEED: NADP + Abietol = NADPH + H+ + Isopimaradienal

Names: alcohol dehydrogenase [NAD(P)+]; ALCOHOL-DEHYDROGENASE-NADP+-RXN.c.metaexp.CPD-8691_CPD-8728_NADP_NADPH; alcohol dehydrogenase [NAD(P)]; alcohol:NAD(P)+ oxidoreductase; aldehyde reductase (NADPH/NADH); retinal reductase; alcohol dehydrogenase [NAD(P)(+)]
EC numbers: 1.1.1.71 (alcohol dehydrogenase [NAD(P)(+)])
Source identifiers: ModelSEED rxn36234
MetaNetX MNXR181560
